Phosphatidylinositol metabolism in Mycobacterium tuberculosis (strain CDC 1551 / Oshkosh)

Class: Phospholipid metabolism

Member: Polyprenol-phosphate-mannose-dependent alpha-(1-2)-phosphatidylinositol mannoside mannosyltransferase, gene MT2236, UniProt P9WMZ8, EC 2.4.1.-
  Location: Cell membrane; Multi-pass membrane protein
  Function: Responsible for the addition of alpha-(1-2) mannose branches to the linear mannan core on the biosynthetic pathway to mature lipoarabinomannan (LAM).
Member: Probable monoacyl phosphatidylinositol tetramannoside-binding protein LpqW, gene lpqW (MT1203), UniProt P9WGU6
  Function: May directly or indirectly regulate the accessibility of the key branch point intermediate, monoacyl phosphatidylinositol tetramannoside (AcPIM4), to the elongating alpha-1,6 mannosyltransferases which could regulate the lipoarabinomannans (LAMs) biosynthesis.
Member: GDP-mannose-dependent alpha-mannosyltransferase, gene mgtA (MT0583), UniProt P9WMY4, EC 2.4.1.-
  Function: Catalyzes the addition of a mannose residue from GDP-D-mannose to GlcAGroAc2 to generate 1,2-di-O-C16/C18:1-(alpha-D-mannopyranosyl)-(1-4)-(alpha-D-glucopyranosyluronic acid)-(1-3)-glycerol(ManGlcAGroAc2).
Member: Phosphatidylinositol mannoside acyltransferase, gene patA (MT2686), UniProt P9WMB4, EC 2.3.1.265
  a 2,6-O-bis(alpha-D-mannopyranosyl)-1-phosphatidyl-1D-myo-inositol + an acyl-CoA = a 2-O-(alpha-D-mannosyl)-6-O-(6-O-acyl-alpha-D-mannosyl)-1-phosphatidyl-1D-myo-inositol + CoA [RHEA:52436]
  a 1,2-diacyl-sn-glycero-3-phospho-[alpha-D-mannopyranosyl-(1<->6)-D-myo-inositol] + an acyl-CoA = a 1,2-diacyl-sn-glycero-3-phospho-[alpha-D-6-acyl-mannopyranosyl-(1<->6)-D-myo-inositol] + CoA [RHEA:47412]
  Location: Cell inner membrane; Peripheral membrane protein; Cytoplasmic side
  Function: Catalyzes the transfer of a palmitoyl moiety from palmitoyl-CoA to the 6-position of the mannose ring linked to the 2-position of myo-inositol in phosphatidyl-myo-inositol monomannoside (PIM1) or dimannoside (PIM2).
  Evidence for the pathway: by similarity
Member: Phosphatidyl-myo-inositol mannosyltransferase, gene pimA (MT2685), UniProt P9WMZ4, EC 2.4.1.345
  a 1,2-diacyl-sn-glycero-3-phospho-(1D-myo-inositol) + GDP-alpha-D-mannose = a 1,2-diacyl-sn-glycero-3-phospho-[alpha-D-mannopyranosyl-(1<->6)-D-myo-inositol] + GDP + H(+) [RHEA:47368]
  Cofactors: Mg(2+)
  Location: Cell membrane; Peripheral membrane protein; Cytoplasmic side
  Function: Involved in the biosynthesis of phosphatidyl-myo-inositol mannosides (PIM) which are early precursors in the biosynthesis of lipomannans (LM) and lipoarabinomannans (LAM). Catalyzes the addition of a mannosyl residue from GDP-D-mannose (GDP-Man) to the position 2 of the carrier lipid phosphatidyl-myo-inositol (PI) to generate a phosphatidyl-myo-inositol bearing an alpha-1,2-linked mannose residue (PIM1).
  Evidence for the pathway: by similarity
Member: GDP-mannose-dependent alpha-(1-6)-phosphatidylinositol monomannoside mannosyltransferase, gene pimB (MT2243), UniProt P9WMZ2, EC 2.4.1.346
  a 1,2-diacyl-sn-glycero-3-phospho-[alpha-D-mannopyranosyl-(1<->6)-D-myo-inositol] + GDP-alpha-D-mannose = a 2,6-O-bis(alpha-D-mannopyranosyl)-1-phosphatidyl-1D-myo-inositol + GDP + H(+) [RHEA:52440]
  a 1,2-diacyl-sn-glycero-3-phospho-[alpha-D-6-acyl-mannopyranosyl-(1<->6)-D-myo-inositol] + GDP-alpha-D-mannose = a 2-O-(alpha-D-mannosyl)-6-O-(6-O-acyl-alpha-D-mannosyl)-1-phosphatidyl-1D-myo-inositol + GDP + H(+) [RHEA:52444]
  Evidence for the pathway: by similarity
Member: GDP-mannose-dependent alpha-(1-6)-phosphatidylinositol dimannoside mannosyltransferase, gene pimC (MT1800), UniProt P0CF99, EC 2.4.1.-
  Function: Catalyzes the addition of a mannose residue from GDP-D-mannose to the position 6 of the alpha-1,6-linked mannose residue of the triacyl phosphatidylinositol dimannoside (Ac3PIM2) to generate triacyl phosphatidylinositol trimannoside (Ac3PIM3).
Member: Polyprenol-phosphate-mannose-dependent alpha-(1-2)-phosphatidylinositol pentamannoside mannosyltransferase, gene pimE (MT1195), UniProt P9WN00, EC 2.4.1.-
  Location: Cell membrane; Multi-pass membrane protein
  Function: Catalyzes the alpha-1,2 addition of a mannose residue from polyprenol-phosphate-mannose (PPM) to a monoacyl phosphatidylinositol tetramannoside (AcPIM4) to generate a monoacyl phosphatidylinositol pentamannoside (AcPIM5).
  Evidence for the pathway: by similarity
